MNXR148884: UDP-N-acetyl-D-glucosamine:glycoprotein (N-acetyl-D-glucosamine to alpha-D-mannosyl-1,6-(R1)-beta-D-mannosyl-R2) beta-1,2-N-acetyl-D-glucosaminyltransferase

Reaction: UDP + N-acetyl-beta-D-glucosaminyl-1,2-alpha-D-mannosyl-1,6-(N-acetyl-beta-D-glucosaminyl-1,2-alpha-D-mannosyl-1,3)-beta-D-mannosyl group = UDP-N-acetyl-alpha-D-glucosamine + alpha-D-Mannosyl-1,6-(N-acetyl-beta-D-glucosaminyl-1,2-alpha-D-mannosyl-1,3)-beta-D-mannosyl-R
Not balanced or not checked.
EC numbers: 2.4.1.143 (alpha-1,6-mannosyl-glycoprotein 2-beta-N-acetylglucosaminyltransferase)

The same reaction in each source database:
- KEGG R04653 (UDP-N-acetyl-D-glucosamine:glycoprotein (N-acetyl-D-glucosamine to alpha-D-mannosyl-1,6-(R1)-beta-D-mannosyl-R2) beta-1,2-N-acetyl-D-glucosaminyltransferase): UDP-N-acetyl-alpha-D-glucosamine + alpha-D-Mannosyl-1,6-(N-acetyl-beta-D-glucosaminyl-1,2-alpha-D-mannosyl-1,3)-beta-D-mannosyl-R <=> UDP + N-Acetyl-beta-D-glucosaminyl-1,2-alpha-D-mannosyl-1,6-(N-acetyl-beta-D-glucosaminyl-1,2-alpha-D-mannosyl-1,3)-beta-D-mannosyl-R
